Type: complex
Organism: Homo sapiens

Curated causal relations that act on it:
KRAS (GTPase KRas) up-regulates the activity of [this complex] by relocalization.
  Evidence (PMID 31827278; Homo sapiens, pancreatic cancer cell; KRAS G12R): [this complex] is required for macropinocytosis. oncogenic RAS-dependent recruitment of [this complex] to the plasma membrane constitutes an essential step in induction of macropinocytosis. Here we identify vacuolar ATPase ([this complex]) as an essential regulator of RAS-induced macropinocytosis. Oncogenic RAS promotes the translocation of [this complex] from intracellular membranes to the plasma membrane via a pathway that requires the activation of protein kinase A by a bicarbonate- dependent soluble adenylate cyclase.

PKA (protein family: PRKACA, PRKACG, PRKACB) up-regulates the activity of [this complex] by relocalization.
  Evidence (PMID 31827278; Homo sapiens, HeLa cell): It is worth noting that CA-PKA failed to rescue macropinocytosis in KRAS-knockdown cells, indicating that whereas PKA activation is necessary for mutant KRAS-dependent plasma membrane translocation of [this complex] and induction of macropinocytosis, it is not sufficient (Extended Data Fig. 6e).

ATP6AP1 (V-type proton ATPase subunit S1) is a component of [this complex].
  Evidence (PMID 33065002; Homo sapiens): Vesicular- or vacuolar-type adenosine triphosphatases (V-ATPases) are ATP-driven proton pumps comprised of a cytoplasmic V1 complex for ATP hydrolysis and a membrane-embedded Vo complex for proton transfer. They play important roles in acidification of intracellular vesicles, organelles, and the extracellular milieu in eukaryotes.

ATP6AP2 (Renin receptor) is a component of [this complex].
  Evidence (PMID 33065002; Homo sapiens): Vesicular- or vacuolar-type adenosine triphosphatases (V-ATPases) are ATP-driven proton pumps comprised of a cytoplasmic V1 complex for ATP hydrolysis and a membrane-embedded Vo complex for proton transfer. They play important roles in acidification of intracellular vesicles, organelles, and the extracellular milieu in eukaryotes.

ATP6V0A2 (V-type proton ATPase 116 kDa subunit a 2) is a component of [this complex].
  Evidence (PMID 33065002; Homo sapiens): Vesicular- or vacuolar-type adenosine triphosphatases (V-ATPases) are ATP-driven proton pumps comprised of a cytoplasmic V1 complex for ATP hydrolysis and a membrane-embedded Vo complex for proton transfer. They play important roles in acidification of intracellular vesicles, organelles, and the extracellular milieu in eukaryotes.

ATP6V0B (V-type proton ATPase 21 kDa proteolipid subunit c'') is a component of [this complex].
  Evidence (PMID 33065002; Homo sapiens): Vesicular- or vacuolar-type adenosine triphosphatases (V-ATPases) are ATP-driven proton pumps comprised of a cytoplasmic V1 complex for ATP hydrolysis and a membrane-embedded Vo complex for proton transfer. They play important roles in acidification of intracellular vesicles, organelles, and the extracellular milieu in eukaryotes.

ATP6V0C (V-type proton ATPase 16 kDa proteolipid subunit c) is a component of [this complex].
  Evidence (PMID 33065002; Homo sapiens): Vesicular- or vacuolar-type adenosine triphosphatases (V-ATPases) are ATP-driven proton pumps comprised of a cytoplasmic V1 complex for ATP hydrolysis and a membrane-embedded Vo complex for proton transfer. They play important roles in acidification of intracellular vesicles, organelles, and the extracellular milieu in eukaryotes.

ATP6V0D2 (V-type proton ATPase subunit d 2) is a component of [this complex].
  Evidence (PMID 33065002; Homo sapiens): Vesicular- or vacuolar-type adenosine triphosphatases (V-ATPases) are ATP-driven proton pumps comprised of a cytoplasmic V1 complex for ATP hydrolysis and a membrane-embedded Vo complex for proton transfer. They play important roles in acidification of intracellular vesicles, organelles, and the extracellular milieu in eukaryotes.

ATP6V0E1 (V-type proton ATPase subunit e 1) is a component of [this complex].
  Evidence (PMID 33065002; Homo sapiens): Vesicular- or vacuolar-type adenosine triphosphatases (V-ATPases) are ATP-driven proton pumps comprised of a cytoplasmic V1 complex for ATP hydrolysis and a membrane-embedded Vo complex for proton transfer. They play important roles in acidification of intracellular vesicles, organelles, and the extracellular milieu in eukaryotes.

ATP6V1A (V-type proton ATPase catalytic subunit A) is a component of [this complex].
  Evidence (PMID 33065002; Homo sapiens): Vesicular- or vacuolar-type adenosine triphosphatases (V-ATPases) are ATP-driven proton pumps comprised of a cytoplasmic V1 complex for ATP hydrolysis and a membrane-embedded Vo complex for proton transfer. They play important roles in acidification of intracellular vesicles, organelles, and the extracellular milieu in eukaryotes.

ATP6V1B1 (V-type proton ATPase subunit B, kidney isoform) is a component of [this complex].
  Evidence (PMID 33065002; Homo sapiens): Vesicular- or vacuolar-type adenosine triphosphatases (V-ATPases) are ATP-driven proton pumps comprised of a cytoplasmic V1 complex for ATP hydrolysis and a membrane-embedded Vo complex for proton transfer. They play important roles in acidification of intracellular vesicles, organelles, and the extracellular milieu in eukaryotes.

ATP6V1C1 (V-type proton ATPase subunit C 1) is a component of [this complex].
  Evidence (PMID 33065002; Homo sapiens): Vesicular- or vacuolar-type adenosine triphosphatases (V-ATPases) are ATP-driven proton pumps comprised of a cytoplasmic V1 complex for ATP hydrolysis and a membrane-embedded Vo complex for proton transfer. They play important roles in acidification of intracellular vesicles, organelles, and the extracellular milieu in eukaryotes.

ATP6V1D (V-type proton ATPase subunit D) is a component of [this complex].
  Evidence (PMID 33065002; Homo sapiens): Vesicular- or vacuolar-type adenosine triphosphatases (V-ATPases) are ATP-driven proton pumps comprised of a cytoplasmic V1 complex for ATP hydrolysis and a membrane-embedded Vo complex for proton transfer. They play important roles in acidification of intracellular vesicles, organelles, and the extracellular milieu in eukaryotes.

ATP6V1E2 (V-type proton ATPase subunit E 2) is a component of [this complex].
  Evidence (PMID 33065002; Homo sapiens): Vesicular- or vacuolar-type adenosine triphosphatases (V-ATPases) are ATP-driven proton pumps comprised of a cytoplasmic V1 complex for ATP hydrolysis and a membrane-embedded Vo complex for proton transfer. They play important roles in acidification of intracellular vesicles, organelles, and the extracellular milieu in eukaryotes.

ATP6V1F (V-type proton ATPase subunit F) is a component of [this complex].
  Evidence (PMID 33065002; Homo sapiens): Vesicular- or vacuolar-type adenosine triphosphatases (V-ATPases) are ATP-driven proton pumps comprised of a cytoplasmic V1 complex for ATP hydrolysis and a membrane-embedded Vo complex for proton transfer. They play important roles in acidification of intracellular vesicles, organelles, and the extracellular milieu in eukaryotes.

ATP6V1G2 (V-type proton ATPase subunit G 2) is a component of [this complex].
  Evidence (PMID 33065002; Homo sapiens): Vesicular- or vacuolar-type adenosine triphosphatases (V-ATPases) are ATP-driven proton pumps comprised of a cytoplasmic V1 complex for ATP hydrolysis and a membrane-embedded Vo complex for proton transfer. They play important roles in acidification of intracellular vesicles, organelles, and the extracellular milieu in eukaryotes.

ATP6V1H (V-type proton ATPase subunit H) is a component of [this complex].
  Evidence (PMID 33065002; Homo sapiens): Vesicular- or vacuolar-type adenosine triphosphatases (V-ATPases) are ATP-driven proton pumps comprised of a cytoplasmic V1 complex for ATP hydrolysis and a membrane-embedded Vo complex for proton transfer. They play important roles in acidification of intracellular vesicles, organelles, and the extracellular milieu in eukaryotes.

RNASEK (Ribonuclease kappa) is a component of [this complex].
  Evidence (PMID 33065002; Homo sapiens): Vesicular- or vacuolar-type adenosine triphosphatases (V-ATPases) are ATP-driven proton pumps comprised of a cytoplasmic V1 complex for ATP hydrolysis and a membrane-embedded Vo complex for proton transfer. They play important roles in acidification of intracellular vesicles, organelles, and the extracellular milieu in eukaryotes.

TCIRG1 (V-type proton ATPase 116 kDa subunit a 3) is a component of [this complex].
  Evidence (PMID 33065002; Homo sapiens): Vesicular- or vacuolar-type adenosine triphosphatases (V-ATPases) are ATP-driven proton pumps comprised of a cytoplasmic V1 complex for ATP hydrolysis and a membrane-embedded Vo complex for proton transfer. They play important roles in acidification of intracellular vesicles, organelles, and the extracellular milieu in eukaryotes.

Regulated entity: V-ATPase
Identifier: SIGNOR-C560
Members: ATP6V0A2, ATP6V1C1, ATP6V1F, ATP6V1A, ATP6V1E2, RNASEK, ATP6V0C, ATP6V1D, ATP6V1G2, ATP6V1H, ATP6V1B1, ATP6V0D2, ATP6V0E1, ATP6V0B, ATP6AP1, TCIRG1, ATP6AP2